PLA2G4A: innate immunity interactions
Curated in InnateDB. Organism: Homo sapiens.

Cleavage reaction involving CASP1 and PLA2G4A (cleavage; PLA2G4A as enzyme, CASP1 as enzyme target). protease assay, PMID 9875225
Cleavage reaction involving CASP3 and PLA2G4A (cleavage; PLA2G4A as enzyme, CASP3 as enzyme target). protease assay, PMID 9875225
Cleavage reaction involving CASP7 and PLA2G4A (cleavage; PLA2G4A as enzyme, CASP7 as enzyme target). protease assay, PMID 9875225
Cleavage reaction involving CASP8 and PLA2G4A (cleavage; PLA2G4A as enzyme, CASP8 as enzyme target). protease assay, PMID 9875225
Complex of 3 interactors (cleavage reaction; CASP3 as enzyme, PLA2G4A as enzyme target). enzymatic study, PMID 9875225
Complex of 3 interactors (cleavage reaction; CASP7 as enzyme, PLA2G4A as enzyme target). enzymatic study, PMID 9875225
Complex of 3 interactors (cleavage reaction; CASP8 as enzyme, PLA2G4A as enzyme target). enzymatic study, PMID 9875225
Complex of 3 interactors (phosphorylation reaction; PRKCA as enzyme, PLA2G4A as enzyme target). in-gel kinase assay, PMID 16963226
Complex of 3 interactors (physical association). anti bait coimmunoprecipitation, astrocyte, brain, PMID 20379791
Complex of 3 interactors (physical association). anti bait coimmunoprecipitation, endothelial cell, umbilical vein, PMID 17873281
Complex of 3 interactors (physical association). anti bait coimmunoprecipitation, epithelial cell, cervical cancer cell line, PMID 12163506; affinity chromatography technology, PMID 14599294
Complex of 3 interactors (physical association). anti bait coimmunoprecipitation, epithelial cell, embryonic kidney cell line, PMID 18029351
Complex of 3 interactors (physical association). anti bait coimmunoprecipitation, monocyte, peripheral blood, PMID 16963226
Complex of 3 interactors (physical association). anti bait coimmunoprecipitation, neutrophil, PMID 12913107
Complex of 3 interactors (physical association). anti bait coimmunoprecipitation, platelet, PMID 10704651
Complex of 3 interactors (physical association). anti bait coimmunoprecipitation, platelet, PMID 15474031
Complex of 3 interactors (physical association). anti bait coimmunoprecipitation, platelet, peripheral blood, PMID 18840708
Complex of 3 interactors (physical association). anti bait coimmunoprecipitation, platelet, peripheral blood, PMID 18948217
Complex of 3 interactors (physical association). anti tag coimmunoprecipitation, epithelial cell, embryonic kidney cell line, PMID 14769798; anti bait coimmunoprecipitation, macrophage, PMID 14769798
Complex of 3 interactors (physical association). chromatin immunoprecipitation assay, fibroblast, amnion, PMID 20203101
Complex of 3 interactors (physical association). chromatin immunoprecipitation assay, fibroblast, amnion, PMID 20203101; chromatin immunoprecipitation assay, fibroblast, amnion, PMID 17901074
Complex of 3 interactors (physical association). chromatin immunoprecipitation assay, smooth muscle cell, tracheal smooth muscle, PMID 21268080
Complex of 3 interactors (physical association). two hybrid, PMID 11416127; anti tag coimmunoprecipitation, fibroblast, kidney, PMID 11416127; affinity chromatography technology, PMID 11416127
Complex of 5 interactors (physical association). anti bait coimmunoprecipitation, neutrophil, PMID 12913107
JAK1 physically interacts with PLA2G4A (physical interaction). coimmunoprecipitation, epithelial cell, cervical cancer cell line, PMID 8612580